Glyphosate-isopropylammonium
KEGG compound C18564

Properties:
* Formula: C3H8NO5P. C3H9N
* Exact mass: 228.0875
* Mol weight: 228.18

Classification:
* Pesticides > Pesticides > Herbicides > Organophosphorus herbicides

Cross-references:
* CAS: 38641-94-0
* PubChem: 124489238
* ChEBI: 81834
